MIR1265 (Homo sapiens): relations recorded in Comparative Toxicogenomics Database

MIR1265 is affected by Radon [PMID 23294299]; benzo[a]pyrene [PMID 27901495].